# UDP-alpha-D-glucose:2'-deamino-2'-hydroxyneamine alpha-D-glucosyltransferase
KEGG reaction R11271

## Equation
UDP-glucose + 2'-Deamino-2'-hydroxyneamine <=> UDP + Kanamycin D

## Compounds
- UDP (C00015, C9H14N2O12P2)
- UDP-glucose (C00029, C15H24N2O17P2)
- 2'-Deamino-2'-hydroxyneamine (C20350, C12H25N3O7)
- Kanamycin D (C21253, C18H35N3O12)

## Substrate-product pairs
- UDP / UDP-glucose (RC00005)
- 2'-Deamino-2'-hydroxyneamine / Kanamycin D (RC00049)

## Pathways
- Neomycin, kanamycin and gentamicin biosynthesis (map00524)
- Biosynthesis of secondary metabolites (map01110)

## Enzymes
- 2'-deamino-2'-hydroxyneamine 1-alpha-D-kanosaminyltransferase (EC 2.4.1.301)

## Orthologs
- 2'-deamino-2'-hydroxyneamine 1-alpha-D-kanosaminyltransferase (kanE, kanM2, K20573)
